Citric acid = cis-Aconitic acid + H2O ( Citrate cycle )

Organism: Homo sapiens
Source: INOH (Pathway Commons 12) MI0022081

Steps:

Step 1. Lyase process
Equation: H2O + cis-Aconitic acid <=> Isocitric acid
Compartment: cell
Catalyst: ACO2 | ACO1
Follows, from another pathway: NAD+ + Isocitric acid = NADH + 2-Oxo-glutaric acid + CO2 ( Citrate cycle ); Citric acid = cis-Aconitic acid + H2O ( Citrate cycle )

Participating genes (2): ACO1, ACO2